DNA-(apurinic or apyrimidinic site) lyase 2 (gene APEX2, UniProt Q5E9N9, BMDBP00828)

Organism: Bos taurus
Type: enzyme
EC: 3.1.11.2
General function: Replication, recombination and repair
Specific function: Function as a weak apurinic/apyrimidinic (AP) endodeoxyribonuclease in the DNA base excision repair (BER) pathway of DNA lesions induced by oxidative and alkylating agents. Initiates repair of AP sites in DNA by catalyzing hydrolytic incision of the phosphodiester backbone immediately adjacent to the damage, generating a single-strand break with 5'-deoxyribose phosphate and 3'-hydroxyl ends. Displays also double-stranded DNA 3'-5' exonuclease, 3'-phosphodiesterase activities. Shows robust 3'-5' exonuclease activity on 3'-recessed heteroduplex DNA and is able to remove mismatched nucleotides preferentially. Shows fairly strong 3'-phosphodiesterase activity involved in the removal of 3'-damaged termini formed in DNA by oxidative agents. In the nucleus functions in the PCNA-dependent BER pathway. Required for somatic hypermutation (SHM) and DNA cleavage step of class switch recombination (CSR) of immunoglobulin genes. Required for proper cell cycle progression during proliferation of peripheral lymphocytes (By similarity).

Associated metabolites
Sucrose; Zinc